# Lp_3221 - Lactobacillaceae

Organism: Lactobacillaceae
Source: RegPrecise 3
Regulator type: Transcription factor
Regulation mode: repressor
Genomes: Lactobacillus plantarum WCFS1 (3 genes); Lactobacillus casei ATCC 334 (3 genes); Lactobacillus rhamnosus GG (4 genes)
Most common sites: ATATGGAATCGATACCACAT, AAGTGGAATCGATTCCAAAT, TTATGGAAACGATTCCAAAC, CTATGAAATCGATTCCATAC, GTATGAAATCGATTCCATAA

Regulated gene orthologs, most conserved first:
- agl4 (Oligo-1,6-glucosidase): 3 of 3 genomes (lp_3220, LSEI_2102, LGG_02105)
- scrT (PTS system, sucrose-specific IIABC component (EC 2.7.1.69)): 3 of 3 genomes (lp_3219, LSEI_2101, LGG_02104)
- lp_3221 (Predicted sugar utilization transcriptional regulator, LacI family): 3 of 3 genomes (lp_3221, LSEI_2103, LGG_02106)

Biological process: Sugar utilization
Regulator family: LacI
